HIF-1A, STAT3, NO, and miRNA in VEGF expression.Notes: STAT3 and HIF-1A promote VEGF expression
Targeting VEGF pathway to normalize the vasculature: an emerging insight in cancer therapy. Jing-biao Wu, et al. Onco Targets Ther. 2018;11:6901-6909. PMC6200071, F1

Effects of HIF-1α, STAT3, NO, and miRNA in VEGF expression.Notes: STAT3 and HIF-1α promote VEGF expression. miRNA has positive or negative effect on VEGF expression. NO released by eNOS in endothelial cells form organized NO gradient around vessels. NO released by iNOS and nNOS in tumor cells disturb the NO gradient.Abbreviations: HIF-1α, hypoxia-inducible factor 1α; NO, nitric oxide; VEGF, vascular endothelial growth factor; STAT3, Signal transducer and activation of transcription 3; eNOS, endothelial nitric oxide synthase; iNOS, inducible nitric oxide synthase; nNOS, neuronal nitric oxide synthase.

Automatic matches of the figure's words to Homo sapiens gene names (unchecked): NOS1, STAT3, HIF1A, NOS2, ISYNA1, VEGFA, VEGFB, VEGFC, VEGFD, PGF, NOS3, ENO4, KDR
